Apoptotic pathways triggered by inosine 5′-monophosphate dehydrogenase (IMPDH) inhibitors
Purine-Metabolising Enzymes and Apoptosis in Cancer. Marcella Camici, et al. Cancers (Basel). 2019 Sep;11(9):1354. PMC6769685, F5

Apoptotic pathways triggered by inosine 5′-monophosphate dehydrogenase (IMPDH) inhibitors. The decrease in guanylate pool can trigger apoptosis through multiple pathways: (1): downregulation of the MEK/ERK pathway with inhibition of Bcl-2 and activation of Bax and cytochrome c release []; (2): downregulation of Src/PI3K pathway with inhibition of Akt, with downregulation of mammalian target of rapamycin (mTOR) and activation of pro-apoptotic Bak and Bax with Apoptosis Inducing Factor (AIF) and endonuclease G (Endo G) release from mitochondria (caspase-independent apoptosis) [,,]; (3): upregulation of p53 with (a) downregulation of Bcl-2 and Bcl-xL, with consequent inhibition of p27 and survivin, cytochrome c (Cyt c) release, and activation of caspase-9, caspase-3 and polyADP-ribose polymerase (PARP; intrinsic apoptotic pathway) [,,,,], (b) upregulation of PUMA and BIM with consequent SMAC/DIABLO release from mitochondria, inhibition of Inhibitor of Apoptosis (IAPs) (a caspase-3 inhibitor) with activation of caspase-3 [], and (c) activation of caspase-2 with cleavage of Bid into truncated Bid (t-Bid) and AIF/Endo G release from mitochondria []; (4): synergistic effect of IMPDH inhibitors with TRAIL through binding with death receptors (DR4 and DR5) which recruit initiator caspase-8 via the adaptor protein FADD. Activated caspase-8 stimulates apoptosis via two parallel cascades: direct cleavage and activation of caspase-3, or cleavage of Bid into t-Bid which translocates to mitochondria, inducing cytochrome c release, with sequential activation of caspase-9 and -3 (extrinsic apoptotic pathway) []. TRAIL: tumour necrosis factor-related apoptosis-inducing ligand; FADD: Fas-associated protein with death domain.

Candidate Homo sapiens genes, from OCR of the figure and alias matching: SRC, BID, MTOR, ENDOG
